Dendrobine promotes bone formation via the canonical Wnt/Beta-catenin signaling pathway and prevents postmenopausal osteoporosis
Dendrobine promotes bone formation via the canonical Wnt/β-catenin signaling pathway and prevents postmenopausal osteoporosis. Shengfa Li, et al. Front Pharmacol. 2025 Dec 03;16(NA). PMC12709085, F0

Dendrobine promotes bone formation by inhibiting the phosphorylation of GSK-3β at Tyr216 via the canonical Wnt/β-catenin signaling pathway

Automatic matches of the figure's words to Homo sapiens gene names (unchecked): MSC, CTNNB1, RUNX2
Automatic matches of the figure's words to Mus musculus gene names (unchecked): Msc, Ctnnb1, Runx2
